Drug: Pegipanermin (USAN)
KEGG drug D12168

Properties
  Formula: C777H1229N217O230S2. C11H17N2O4(C2H4O)n
  Type: Peptide
  Sequence: MRSSSRTPSD KPVAHVVANP QAEGQLQWLN CRANALLANG VELRDNQLVV PSEGLYLIYS QVLFKGQGVP STHVLLTHTI SRIAVSHQTK VNLLSAIKSP AQRETPEGAE AKPWYEPIYL GGVFQLEKGD RLSAEINRPD YLDFRESGQV YFGIIAL

Efficacy
  Anti-inflammatory, Antineoplastic, TNF inhibitor

Comment
  Treatment of inflammatory complications in COVID-19 patients; Treatment of solid tumors resistant to therapy; Treatment of neurodegenerative and neuroinflammatory diseases including Alzheimer's disease

Cross-references
  CAS: 2489785-77-3
  PubChem: 497620581
